Reaction catalysed:
- Hydrolysis of terminal, non-reducing (2->1)-linked beta-D-fructofuranose residues in fructans

Swiss-Prot proteins (9 in 7 organisms):
- Aegilops speltoides (Goatgrass) (Triticum speltoides): 1-FEH (B6DZD1)
- Aegilops tauschii (Tausch's goatgrass) (Aegilops squarrosa): 1-FEH (B6DZD2)
- Bromus pictus (Patagonian grass): 1-FEHa (D2IGW7)
- Hordeum vulgare (Barley): 1-FEH (Q70AT7)
- Leymus chinensis (Chinese lyme grass) (Elymus chinensis): 1-FEH (B6DXP5)
- Triticum aestivum (Wheat): 1-FEHw1 (Q84PN8), 1-FEHw2 (Q84LA1), 1-FEHw3 (B6DZC8)
- Triticum urartu (Red wild einkorn) (Crithodium urartu): 1-FEH (B6DZD0)

This is EC 3.2.1.153, fructan beta-(2,1)-fructosidase.
Other names: 1-FEH II; 1-FEH w1; 1-FEH w2; 1-fructan exohydrolase; beta-(2,1)-D-fructan fructohydrolase; beta-(2-1)-D-fructan fructohydrolase; beta-(2-1)fructan exohydrolase; beta-(2-1)-linkage-specific fructan-beta-fructosidase; inulinase
Class: Hydrolases (EC 3.-.-.-) > Glycosylases (EC 3.2.-.-) > Glycosidases, i.e. enzymes hydrolyzing O- and S-glycosyl compounds (EC 3.2.1.-)
Comments:
- Possesses one of the activities of EC 3.2.1.80.
- While the best substrates are the inulin-type fructans, such as 1-kestose (beta-D-fructofuranosyl-(2->1)-beta-D-fructofuranosyl alpha-D-glucopyranoside) and 1,1-nystose (beta-D-fructofuranosyl-(2->1)-beta-D-fructofuranosyl-(2->1)-beta-D-fructofuranosyl alpha-D-glucopyranoside), some (but not all) levan-type fructans can also be hydrolyzed, but more slowly (see EC 3.2.1.154).
- Sucrose, while being a very poor substrate, can substantially inhibit enzyme activity in some cases.
